Kinase: Hck (Hck proto-oncogene, Src family tyrosine kinase)
Organism: Mus musculus
Source: PhosphoSitePlus kinase-substrate dataset
Notation: residue and position, then seven residues on each side, with modifiable residues in lower case

Substrates (4):
- Abl1 (Abl proto-oncogene 1, non-receptor tyrosine kinase): Y393 RLMTGDTytAHAGAK in PK_Tyr_Ser-Thr (in vitro, human kinase); Y393 RLMTGDTytAHAGAK in PK_Tyr_Ser-Thr (in vitro)
- Abl2 (ABL proto-oncogene 2, non-receptor tyrosine kinase): Y439 RLMTGDTytAHAGAK in PK_Tyr_Ser-Thr (in vitro, human kinase)
- Hck (Hck proto-oncogene, Src family tyrosine kinase): Y409 RIIEDNEytAREGAK in PK_Tyr_Ser-Thr (in vivo and in vitro); Y50 ANQKGPVyVPDPTSS (in vivo and in vitro)
- Prkcd (protein kinase C, delta): Y523 EILQGLKySFSVDWW in Pkinase (in vivo and in vitro); Y311 TTEsVGIyQGFEKKP (in vivo)
